Lowering pO2 Interacts with Photoperiod to Alter Physiological Performance of the Coastal Diatom Thalassiosira pseudonana
Lowering pO2 Interacts with Photoperiod to Alter Physiological Performance of the Coastal Diatom Thalassiosira pseudonana. Bokun Chen, et al. Microorganisms. 2021 Dec;9(12):2541. PMC8704836, F6

Schematic diagram of changed metabolic pathways of T. pseudonana under the varied pO2 and photoperiods. Red and green colors indicate the up- and downregulation of the DEGs, respectively. The solid arrow indicates the direct metabolic steps in a pathway. The complete gene names are shown in .

Text mining of the figure suggests these Homo sapiens genes: PEPC, CAT, MT-CYB, SDHB, MT-CO2, COX10
